Organism: Homo sapiens
Source: OmniPath curated transcription factor targets

Targets, with the resources that list them (1):
- STAT1 (signal transducer and activator of transcription 1): TRRUST; PMID 11939722

Transcription factor: EGF (epidermal growth factor)
